# AnsR regulon

Organism: Rhodococcus opacus B4
Source: RegPrecise 3
Regulator type: Transcription factor
Size: 4 genes in 2 operons
Method: comparative genomics reconstruction; positions are relative to the first gene's start codon

Regulated operons:
Operon ansR
  Sites: GGCTGTCAGACAGGT at -103 (score 5.7); ACCTGTCAGACAGCT at 4 (score 5.9)
  ansR (ROP_43710): L-asparagine operon repressor, GntR family
Operon aspA-ansP-ansA
  Sites: AGCTGTCTGACAGGT at -239 (score 5.9); ACCTGTCTGACAGCC at -132 (score 5.7)
  aspA (ROP_43700): Aspartate ammonia-lyase (EC 4.3.1.1)
  ansP (ROP_43690): L-asparagine permease
  ansA (ROP_43680): L-asparaginase (EC 3.5.1.1)

Biological process: Aspartate utilization; Asparagine degradation
Regulator family: GntR/Others
Regulator locus tag: ROP_43710
Regulog: AnsR - Nocardiaceae
